RNA5-8SN4 (Homo sapiens): relations recorded in Comparative Toxicogenomics Database

RNA5-8SN4 is affected by rifampicin [PMID 24552687].